Organism: Shigella boydii serotype 18 (strain CDC 3083-94 / BS512)

Member: S-adenosylmethionine:tRNA ribosyltransferase-isomerase, gene queA (SbBS512_E0324), UniProt B2U4K6, EC 2.4.99.17
  7-aminomethyl-7-carbaguanosine(34) in tRNA + S-adenosyl-L-methionine = epoxyqueuosine(34) in tRNA + adenine + L-methionine + 2 H(+) [RHEA:32155]
  Location: Cytoplasm
  Function: Transfers and isomerizes the ribose moiety from AdoMet to the 7-aminomethyl group of 7-deazaguanine (preQ1-tRNA) to give epoxyqueuosine (oQ-tRNA).
  Evidence for the pathway: by sequence model
Member: NADPH-dependent 7-cyano-7-deazaguanine reductase, gene queF (SbBS512_E3078), UniProt B2TZD9, EC 1.7.1.13
  7-aminomethyl-7-carbaguanine + 2 NADP(+) = 7-cyano-7-carbaguanine + 2 NADPH + 3 H(+) [RHEA:13409]
  Location: Cytoplasm
  Function: Catalyzes the NADPH-dependent reduction of 7-cyano-7-deazaguanine (preQ0) to 7-aminomethyl-7-deazaguanine (preQ1).
  Evidence for the pathway: by sequence model
Member: Queuine tRNA-ribosyltransferase, gene tgt (SbBS512_E0325), UniProt B2U4K7, EC 2.4.2.29
  7-aminomethyl-7-carbaguanine + guanosine(34) in tRNA = 7-aminomethyl-7-carbaguanosine(34) in tRNA + guanine [RHEA:24104]
  Cofactors: Zn(2+)
  Evidence for the pathway: by sequence model

Pathway: tRNA-queuosine biosynthesis (trna modification) in Shigella boydii serotype 18 (strain CDC 3083-94 / BS512).
